EC 3.5.1.111: 2-oxoglutaramate amidase

Reaction catalysed:
- 2-oxoglutaramate + H2O = 2-oxoglutarate + NH4(+)
Other names: omega-amidase
Comments:
- The enzyme, which is highly specific for its substrate, participates in the nicotine degradation pathway of several Gram-positive bacteria.
Class: Hydrolases (EC 3.-.-.-) > Acting on carbon-nitrogen bonds, other than peptide bonds (EC 3.5.-.-) > In linear amides (EC 3.5.1.-)
Rhea reactions: 2-oxoglutaramate + H2O = 2-oxoglutarate + NH4(+) (RHEA:32963)
Pathways recorded on its proteins:
- Alkaloid degradation; nicotine degradation (1)

Swiss-Prot proteins (2 in 2 organisms):
- Bacillus subtilis (strain 168): mtnU (O31664)
- Paenarthrobacter nicotinovorans (Arthrobacter nicotinovorans): Q93NG1
